Organism: Mus musculus

Receptors in cell-cell communication lists:
Slc2a3 (Solute carrier family 2, facilitated glucose transporter member 3): listed by MEBOCOST; metabolite transporter

Ligand: D-Maltose